Regulated entity: PHB
Type: protein
Organism: Homo sapiens
Identifier: P35232
Protein name: Prohibitin 1

Curated causal relations that act on it:
TP53 (Cellular tumor antigen p53) up-regulates the activity of PHB by binding.
  Evidence (PMID 16918502): Our previous studies have shown that prohibitin physically interacts with the marked-box domain of E2F family members and represses their transcriptional activity; in contrast, prohibitin could bind to and enhance the transcriptional activity of p53.

KIT (Mast/stem cell growth factor receptor Kit) up-regulates the activity of PHB by phosphorylation at Tyr259 (SRSRNITyLPAGQSV).
  Evidence (PMID 32169072; Homo sapiens): In this study, we showed that c-Kit associates with PHB to upregulate phospho-PHB in the lipid raft of the plasma membrane. c-Kit phosphorylates PHB at the Tyr259 residue.